RHEA:71235: [3Fe-4S](1+)-[protein] + Fe(2+)-[Dph3] = [3Fe-4S](0)-[protein] + Fe(3+)-[Dph3]

Left side:
- [3Fe-4S](1+)-[protein]: GENERIC:17996; reactive part [3Fe-4S](1+) cluster (CHEBI:33751)
- Fe(2+)-[Dph3]: GENERIC:18002; reactive part Fe(2+) (CHEBI:29033); reactive part an L-alpha amino acid residue (CHEBI:83228)
Right side:
- [3Fe-4S](0)-[protein]: GENERIC:17997; reactive part [3Fe-4S](0) cluster (CHEBI:47402)
- Fe(3+)-[Dph3]: GENERIC:18003; reactive part Fe(3+) (CHEBI:29034); reactive part an L-alpha amino acid residue (CHEBI:83228)
Reaction SMILES (left to right): S1[Fe]2S[Fe+]3S[Fe]1[SH]23.[Fe+2].*N[C@@H](*)C(*)=O>>S1[Fe]2S[Fe]3S[Fe]1[SH]23.[Fe+3].*N[C@@H](*)C(*)=O
Status: approved, chemically balanced.

Enzymes curated in Swiss-Prot (23 proteins, 23 organisms):
- Saccharomyces cerevisiae (strain ATCC 204508 / S288c) (Baker's yeast): KTI11, Diphthamide biosynthesis protein 3 (Q3E840; experimental; PMID:24422557)
- Aspergillus fumigatus (strain ATCC MYA-4609 / CBS 101355 / FGSC A1100 / Af293) (Neosartorya fumigata): dph3, Diphthamide biosynthesis protein 3 (Q4WPU8; by similarity)
- Aspergillus nidulans (strain FGSC A4 / ATCC 38163 / CBS 112.46 / NRRL 194 / M139) (Emericella nidulans): dph3, Diphthamide biosynthesis protein 3 (P0C0V4; by similarity)
- Bos taurus (Bovine): DPH3, Diphthamide biosynthesis protein 3 (Q1LZC9; by similarity)
- Caenorhabditis elegans: dph-3, Diphthamide biosynthesis protein 3 (Q21102; by similarity)
- Candida glabrata (strain ATCC 2001 / BCRC 20586 / JCM 3761 / NBRC 0622 / NRRL Y-65 / CBS 138) (Yeast) (Nakaseomyces glabratus): DPH3, Diphthamide biosynthesis protein 3 (Q6FXS6; by similarity)
- Cricetulus griseus (Chinese hamster) (Cricetulus barabensis griseus): DPH3, Diphthamide biosynthesis protein 3 (Q6VUC1; by similarity)
- Cryptococcus deneoformans (strain B-3501A) (Cryptococcus neoformans var. neoformans serotype D): DPH3, Diphthamide biosynthesis protein 3 (P0CN23; by similarity)
- Cryptococcus deneoformans (strain JEC21 / ATCC MYA-565) (Cryptococcus neoformans var. neoformans serotype D): DPH3, Diphthamide biosynthesis protein 3 (P0CN22; by similarity)
- Debaryomyces hansenii (strain ATCC 36239 / CBS 767 / BCRC 21394 / JCM 1990 / NBRC 0083 / IGC 2968) (Yeast) (Torulaspora hansenii): DPH3, Diphthamide biosynthesis protein 3 (Q6BTW5; by similarity)
- Drosophila melanogaster (Fruit fly): Dph3, Diphthamide biosynthesis protein 3 (Q9VGQ9; by similarity)
- Encephalitozoon cuniculi (strain GB-M1) (Microsporidian parasite): DPH3, Diphthamide biosynthesis protein 3 (Q8STR6; by similarity)
- Eremothecium gossypii (strain ATCC 10895 / CBS 109.51 / FGSC 9923 / NRRL Y-1056) (Yeast) (Ashbya gossypii): DPH3, Diphthamide biosynthesis protein 3 (Q74Z32; by similarity)
- Gibberella zeae (strain ATCC MYA-4620 / CBS 123657 / FGSC 9075 / NRRL 31084 / PH-1) (Wheat head blight fungus) (Fusarium graminearum): DPH3, Diphthamide biosynthesis protein 3 (Q4I9U7; by similarity)
- Homo sapiens (Human): DPH3, Diphthamide biosynthesis protein 3 (Q96FX2; by similarity)
- Kluyveromyces lactis (strain ATCC 8585 / CBS 2359 / DSM 70799 / NBRC 1267 / NRRL Y-1140 / WM37) (Yeast) (Candida sphaerica): DPH3, Diphthamide biosynthesis protein 3 (Q6CMG4; by similarity)
- Macaca fascicularis (Crab-eating macaque) (Cynomolgus monkey): DPH3, Diphthamide biosynthesis protein 3 (Q4R312; by similarity)
- Mus musculus (Mouse): Dph3, Diphthamide biosynthesis protein 3 (Q8K0W9; by similarity)
- Mycosarcoma maydis (Corn smut fungus) (Ustilago maydis): DPH3, Diphthamide biosynthesis protein 3 (Q4P8G2; by similarity)
- Neurospora crassa (strain ATCC 24698 / 74-OR23-1A / CBS 708.71 / DSM 1257 / FGSC 987): dph-3, Diphthamide biosynthesis protein 3 (Q7SC15; by similarity)
- Pongo abelii (Sumatran orangutan) (Pongo pygmaeus abelii): DPH3, Diphthamide biosynthesis protein 3 (Q5R7N8; by similarity)
- Schizosaccharomyces pombe (strain 972 / ATCC 24843) (Fission yeast): dph3, Diphthamide biosynthesis protein 3 (Q9UT33; by similarity)
- Yarrowia lipolytica (strain CLIB 122 / E 150) (Yeast) (Candida lipolytica): DPH3, Diphthamide biosynthesis protein 3 (Q6C0G3; by similarity)

Literature: PMID:34154323, PMID:24422557
